pks11 (Methyl-branched alkylpyrone synthesis polyketide synthase-like Pks11, P9WPF3), Mycobacterium tuberculosis H37Rv
============================================================

Lipid metabolism enzyme curated in SwissLipids (SLP:000001036). Curated reactions: 5.

1. 2 H+ + hexanoyl-CoA + 2 malonyl-CoA => 2 CO2 + 3 CoA + 4-hydroxy-6-pentylpyran-2-one (RHEA:43453)
2. dodecanoyl-CoA + 2 H+ + 2 malonyl-CoA => 3 CoA + 2 CO2 + 4-hydroxy-6-undecylpyran-2-one (RHEA:43461)
3. 3 malonyl-CoA + 3 H+ + dodecanoyl-CoA => 3 CO2 + 4 CoA + 4-hydroxy-6-(2-oxotridecyl)pyran-2-one (RHEA:43369)
4. octadecanoyl-CoA + malonyl-CoA + methylmalonyl-CoA + 2 H+ => 2 CO2 + 4-hydroxy-5-methyl-6-heptadecylpyran-2-one + 3 CoA (RHEA:44301)
5. methylmalonyl-CoA + 2 H+ + hexadecanoyl-CoA + malonyl-CoA => 3 CoA + 4-hydroxy-5-methyl-6-pentadecylpyran-2-one + 2 CO2 (RHEA:44297)